RHEA:50288: (14S,15R)-epoxy-(5Z,8Z,11Z)-eicosatrienoate + O2 = (8S)-hydroperoxy-(14S,15R)-epoxy-(5Z,9E,11Z)-eicosatrienoate

Left side:
- (14S,15R)-epoxy-(5Z,8Z,11Z)-eicosatrienoate [(14S,15R)-EET(1−)]: CHEBI:131964; formula C20H31O3, charge -1; SMILES CCCCC[C@H]1O[C@H]1C/C=C\C/C=C\C/C=C\CCCC(=O)[O-]
- O2 [dioxygen]: CHEBI:15379; formula O2, charge 0; SMILES O=O
Right side:
- (8S)-hydroperoxy-(14S,15R)-epoxy-(5Z,9E,11Z)-eicosatrienoate [(8S)-hydroperoxy-(14S,15R)-epoxy-(5Z,9E,11Z)-icosatrienoate]: CHEBI:132068; formula C20H31O5, charge -1; SMILES CCCCC[C@H]1O[C@H]1C/C=C\C=C\[C@H](C/C=C\CCCC(=O)[O-])OO
Reaction SMILES (left to right): CCCCC[C@H]1O[C@H]1C/C=C\C/C=C\C/C=C\CCCC(=O)[O-].O=O>>CCCCC[C@H]1O[C@H]1C/C=C\C=C\[C@H](C/C=C\CCCC(=O)[O-])OO
Status: approved, chemically balanced.

Enzymes curated in Swiss-Prot (7 proteins, 7 organisms):
- Homo sapiens (Human): ALOX15, Polyunsaturated fatty acid lipoxygenase ALOX15 (P16050; physiological direction left-to-right; experimental; PMID:25293588)
- Bos taurus (Bovine): ALOX15, Polyunsaturated fatty acid lipoxygenase ALOX15 (P27479; physiological direction left-to-right; by similarity)
- Mus musculus (Mouse): Alox15, Polyunsaturated fatty acid lipoxygenase ALOX15 (P39654; physiological direction left-to-right; by similarity)
- Oryctolagus cuniculus (Rabbit): ALOX15, Polyunsaturated fatty acid lipoxygenase ALOX15 (P12530; physiological direction left-to-right; by similarity)
- Pongo abelii (Sumatran orangutan) (Pongo pygmaeus abelii): ALOX15, Polyunsaturated fatty acid lipoxygenase ALOX15 (Q5RBE8; physiological direction left-to-right; by similarity)
- Rattus norvegicus (Rat): Alox15, Polyunsaturated fatty acid lipoxygenase ALOX15 (Q02759; physiological direction left-to-right; by similarity)
- Sus scrofa (Pig): ALOX15, Polyunsaturated fatty acid lipoxygenase ALOX15 (P16469; physiological direction left-to-right; by similarity)

Literature: PMID:25293588
